Text mining of the figure suggests these Homo sapiens genes: NOS1, VIP, PDGFRA, ANO1

Caption: Proposed mechanisms of nitrergic neurotransmission in the SIP syncytium. GI muscles are innervated by excitatory (EEN) and inhibitory (EIN) enteric motor neurons. Major inhibitory neurotransmitters released by EIN are NO, purines (β‐NAD shown) and peptides, such as VIP and PACAP (release of β‐NAD, and VIP/PACAP is indicated, but mechanisms for these neurotransmitters are not depicted). NO is synthesized by nNOS (NOS1) expressed by EIN and released on‐demand by Ca2+ influx into varicosities. NO binds to sGC in SIP cells. In ICC‐IM, binding of NO to sGC causes formation of cGMP that can interact with PKG1β (PRKG1β) to phosphorylate and activate K2P2.1 channels and generate an outward current. PKG1β can also phosphorylate IRAG which interacts with IP3R1 (IP3R1) and inhibits Ca2+ release from stores (see Figure ). Cessation of Ca2+ release causes deactivation of CaCC (ANO1) channels, causing a net gain in outward current in the cells. Activation of K2P2.1 channels or deactivation of CaCC (ANO1) can cause hyperpolarization of ICC‐IM and, via gap junctions (GJ) connectivity with other SIP cells, hyperpolarization of the SIP syncytium. PDE3A is also a possible target for cGMP, and its inhibitory effects on PDE3A may increase the levels of cAMP and cause downstream signalling through PKA. Effectors for this pathway have not been identified. PDGFRα+ cells also express sGC subunits, PKG1 and K2P2.1 channels. This pathway in PDGFRα+ cells is speculative at the present time. SK3 channels in PDGFRα+ cells (not shown) produce the outward current that causes the fast IJP phase of inhibitory neurotransmission (Kurahashi et al., ) (and see Figure ). NO also binds to sGC in SMCs where it produces cGMP, activates PKG1β and causes Ca2+ desensitization (−) of the contractile apparatus, inhibition (−) of CaV1.2 channels and activation of K2P2.1 channels. Speculative steps are denoted by question marks. ICC‐MY are present in most areas of the GI tract and generate pacemaker activity through release of Ca2+ from stores and activation of CaCC (ANO1) channels. Pacemaker activity (depicted as slow waves) conducts to SMCs causing periodic depolarization and phasic contractions. Neural inputs are superimposed upon the pacemaker activity.
Paper: Nitric oxide and its role as a non‐adrenergic, non‐cholinergic inhibitory neurotransmitter in the gastrointestinal tract. Kenton M Sanders, et al. Br J Pharmacol. 2019 Jan;176(2):212-227. PMC6295421, Figure 5
Pathway figure: Proposed mechanisms of nitrergic neurotransmission in the SIP syncytium
